Increase, Cell injury/death leads to Decrease of neuronal network function
Key event relationship 1688, AOP-Wiki
Upstream event: Increase, Cell injury/death
Downstream event: Decrease of neuronal network function

Taxa (evidence): rat (high), mouse (high), fathead minnow (moderate)
Life stages: All life stages
Sex: Male, Female

Part of:
- Binding of electrophilic chemicals to SH(thiol)-group of proteins and /or to seleno-proteins involved in protection against oxidative stress during brain development leads to impairment of learning and memory (AOP 17)

Description:
Under physiological conditions, in the developing nervous system, apoptosis occurs during the process of synaptogenesis, where competition leads to the loss of excess neurons and to the connection of the appropriate neurons (Buss et al., 2006; Mennerick and Zorumski, 2000; Oppenheim, 1991). When a stressor increases the number of apoptotic cells this KE has a negative effect on synaptogenesis as the reduced number of neurons (besides the ones that have been already eliminated through the physiological process of apoptosis) provides limited dendritic fields for receiving synaptic inputs from incoming axons. At the same time the loss of neurons also means that there are less axons to establish synaptic contacts (Olney, 2014), leading to reduced synaptogenesis. The ability of a neuron to communicate is based on neural network formation that relies on functional synapse establishment (Colón-Ramos, 2009). The main roles of synapses are the regulation of intercellular communication in the nervous system, and the information flow within neural networks. The connectivity and functionality of neural networks depends on where and when synapses are formed. Therefore, the decreased synapse formation due to cell death during the process of synaptogenesis is critical and leads to decrease of neural network formation and function in the adult brain.
Synaptic transmission and plasticity require the integrity of the anatomical substrate. The connectivity of axons emanating from one set of cells to post-synaptic side of synapse on the dendrites of the receiving cells must be intact for effective communication between neurons. Changes in the placement of cells within the network due to delays in neuronal migration, the absence of a full formation of dendritic arbors and spine upon which synaptic contacts are made, and the lagging of transmission of electrical impulses due to insufficient myelination will individually and cumulatively impair synaptic function.
Therefore, chemicals inducing neuronal cell death by apoptosis or necrosis, or interfering with a particular system of neurotransmitters, will alter network structure and function.

Biological plausibility:
Recently, Dekkers et al. 2013 have reviewed how under physiological conditions components of the apoptotic machinery in developing brain regulate synapse formation and neuronal connectivity. For example, caspase activation is known to be required for axon pruning during development to generate neuronal network (reviewed in Dekkers et al., 2013). Experimental work carried out in Drosophila melanogaster and in mammalian neurons shows that components of apoptotic machinery are involved in axonal degeneration that can consequently interfere with synapse formation (reviewed in Dekkers et al., 2013). Furthermore, Bax mutant mice studies indicate that the lack of this pro-apoptotic protein BAX leads to disruption of intrinsically photosensitive retinal ganglion cells spacing and dendritic stratification that affects synapse localization and function (Chen et al., 2013).
Neuronal network formation and function are established via the process of synaptogenesis. The developmental period of synaptogenesis is critical for the formation of the basic circuitry of the nervous system, although neurons are able to form new synapses throughout life (Rodier, 1995). The brain electrical activity dependence on synapse formation is critical for proper neuronal communication.
Alterations in synaptic connectivity lead to refinement of neuronal networks during development (Cline and Haas, 2008). Indeed, knockdown of PSD-95 arrests the functional and morphological development of glutamatergic synapses (Ehrlich et al., 2007).
Studies of the last 30 years demonstrated that astrocytes possess functional receptors for neurotransmitters and respond to their stimulation via release of gliotransmitters, including glutamate. These findings have led to a new concept of neuron–glia intercommunication where astrocytes play an unsuspected dynamic role by integrating neuronal inputs and modulating synaptic activity (Rossi and Volterra, 2009). According to the concept termed "tripartite synapse", the emerging view is that brain function actually arises from the coordinated activity of a network comprising both neurons and astrocytes. Furthermore, myelinating glial cells are well-known to insulate axons and to speed up action potential propagation. Be it motor skill learning or social behaviors in higher vertebrates, proper myelination is critical in shaping brain functions. Neurons rely on their myelinating partners not only for setting conduction speed, but also for regulating the ionic environment and fueling their energy demands with metabolites. Also, long-term axonal integrity and neuronal survival are maintained by oligodendrocytes and loss of this well-coordinated axon-glial interplay contributes to brain diseases (Saab and Nave, 2017). Therefore, reduction in glial cell number and/or reduction in myelination of axons, will very much impact the neural network function.

Empirical evidence:
Mercury
KEup Cell injury/death | KEdown Decreased network formation and function | species; developmental stage of exposure to stressor | Stressor | Dose or conc. Duration | Protective/ aggravating evidence | Reference
Apoptosis measured by levels of Cleaved caspase3 (2x CTR values) | Inhibition of hippocampal-dependent memory processes at P35 (water maze) | Rat exposed at P7 | MeHgCl | 5 µg g-1 single injection | | Falluel-Morel, 2007
Apoptosis measured by DNA laddering and electron microscopy | Nerve fibers degeneration in peripheral nerves, sensory ganglia, root nerve, spinal cord and cerebellum | Rat adult exposure | MeHgCl | 4-10 mg kg-1 day-1 7-20 days subcutaneous or oral | | Nagashima, 1997 (review)
Apoptosis measured by in situ DNA strand breaks, DNA laddering and electron microscopy | Nerve fibers degeneration in cerebellum | Rat adult exposure | MeHgCl | 4 mg kg-1 day-1 20 days oral | | Nagashima, 1996
Necrosis and apoptosis measured by chromatin condensation on primary cultures of cortical neurons prepared from the F1 generation pups | Fragmentation of the neuronal network (microtubule disruption) in vitro and long-term memory impairment in vivo (at P90) | Rat pregnant exposed to mercury at GD15 | MeHgCl | 4 and 8 mg kg-1 single gavage | | Ferraro, 2009
Extensive neuronal cell loss (histopathology) in F1 generation pups (PND25) | Decreased activity of acetylcholinesterase in F1 generation pups (PND24) and less time latency to fall in rotarod test, increased escape time latency in Morris water maze test, increased immobility time in forced-swim test | Rat pregnant exposed to mercury from GD5 till parturition | MeHgCl | 1.5 mg kg-1 orally | Co-administration of fisetin (plant flavonoid) alleviated all MeHgCl effects | Jacob, 2017
Apoptosis observed 7 days after exposure | Degeneration of the dopaminergic system observed 7 days after exposure | Rat adult exposure | Acrolein | Single intranigral infusion of 15, 50, 150 nmoles | | Wang, 2017
Acrylamide
No publications found to support this KE

Uncertainties and inconsistencies:
Ogawa et al. (2011) reported decreased apoptosis and an increase in the number of Gabaergic interneurons in the dentate gyrus of Sprague-Dawley pups either maternally exposed to acrylamide or directly injected with acrylamide.
Although it appears evident that a decrease in cell number, in dendritic arborization or in axonal growth, as well as synapse alterations may lead to decreased neuronal network formation and function, the exact mechanism remain to be elucidated.

Quantitative understanding:
Whereas the quantification of cell injury and death is straightforward, the quantification of the decreased network function is much more qualitative than quantitative, precluding a quantitative understanding of the linkage for this KER.

Taxonomic applicability:
Support for the link between cell injury/death and decreased neuronal network formation and function can be found in rat, mouse and minnow. (for references, see empirical evidences)

References:
Buss, R.R., Sun, W., Oppenheim, R.W., 2006. Adaptive roles of programmed cell death during nervous system development. Annu Rev Neurosci 29, 1-35.
Chen, S.K., Chew, K.S., McNeill, D.S., Keeley, P.W., Ecker, J.L., Mao, B.Q., Pahlberg, J., Kim, B., Lee, S.C., Fox, M.A., Guido, W., Wong, K.Y., Sampath, A.P., Reese, B.E., Kuruvilla, R., Hattar, S., 2013. Apoptosis regulates ipRGC spacing necessary for rods and cones to drive circadian photoentrainment. Neuron 77, 503-515.
Cline, H., Haas, K., 2008. The regulation of dendritic arbor development and plasticity by glutamatergic synaptic input: a review of the synaptotrophic hypothesis. J Physiol 586, 1509-1517.
Colon-Ramos, D.A., 2009. Synapse formation in developing neural circuits. Curr Top Dev Biol 87, 53-79.
Dekkers, M.P., Nikoletopoulou, V., Barde, Y.A., 2013. Cell biology in neuroscience: Death of developing neurons: new insights and implications for connectivity. J Cell Biol 203, 385-393.
Ehrlich, I., Klein, M., Rumpel, S., Malinow, R., 2007. PSD-95 is required for activity-driven synapse stabilization. Proc Natl Acad Sci U S A 104, 4176-4181.
Falluel-Morel, A., Sokolowski, K., Sisti, H.M., Zhou, X., Shors, T.J., Dicicco-Bloom, E., 2007. Developmental mercury exposure elicits acute hippocampal cell death, reductions in neurogenesis, and severe learning deficits during puberty. J Neurochem 103, 1968-1981.
Ferraro, L., Tomasini, M.C., Tanganelli, S., Mazza, R., Coluccia, A., Carratu, M.R., Gaetani, S., Cuomo, V., Antonelli, T., 2009. Developmental exposure to methylmercury elicits early cell death in the cerebral cortex and long-term memory deficits in the rat. Int J Dev Neurosci 27, 165-174.
Jacob, S., Thangarajan, S., 2017. Effect of Gestational Intake of Fisetin (3,3',4',7-Tetrahydroxyflavone) on Developmental Methyl Mercury Neurotoxicity in F1 Generation Rats. Biol Trace Elem Res 177, 297-315.
Mennerick, S., Zorumski, C.F., 2000. Neural activity and survival in the developing nervous system. Mol Neurobiol 22, 41-54.
Nagashima, K., 1997. A review of experimental methylmercury toxicity in rats: neuropathology and evidence for apoptosis. Toxicol Pathol 25, 624-631.
Nagashima, K., Fujii, Y., Tsukamoto, T., Nukuzuma, S., Satoh, M., Fujita, M., Fujioka, Y., Akagi, H., 1996. Apoptotic process of cerebellar degeneration in experimental methylmercury intoxication of rats. Acta Neuropathol 91, 72-77.
Ogawa, B., Ohishi, T., Wang, L., Takahashi, M., Taniai, E., Hayashi, H., Mitsumori, K., Shibutani, M., 2011. Disruptive neuronal development by acrylamide in the hippocampal dentate hilus after developmental exposure in rats. Arch Toxicol 85, 987-994.
Olney, J.W., 2014. Focus on apoptosis to decipher how alcohol and many other drugs disrupt brain development. Front Pediatr 2, 81.
Oppenheim, R.W., 1991. Cell death during development of the nervous system. Annu Rev Neurosci 14, 453-501.
Perea, G., Navarrete, M., Araque, A., 2009. Tripartite synapses: astrocytes process and control synaptic information. Trends Neurosci 32, 421-431.
Rodier, P.M., 1995. Developing brain as a target of toxicity. Environ Health Perspect 103 Suppl 6, 73-76.
Rossi, D., Volterra, A., 2009. Astrocytic dysfunction: insights on the role in neurodegeneration. Brain Res Bull 80, 224-232.
Saab, A.S., Nave, K.A., 2017. Myelin dynamics: protecting and shaping neuronal functions. Curr Opin Neurobiol 47, 104-112.
Wang, Y.T., Lin, H.C., Zhao, W.Z., Huang, H.J., Lo, Y.L., Wang, H.T., Lin, A.M., 2017. Acrolein acts as a neurotoxin in the nigrostriatal dopaminergic system of rat: involvement of alpha-synuclein aggregation and programmed cell death. Sci Rep 7, 45741.